ZMYM3: innate immunity interactions
Curated in InnateDB. Organism: Homo sapiens.

- APP interacts with ZMYM3 (physical association). protein array, PMID 21832049